MNXR175923: RXN-11125.c

Reaction: a [PchE non-ribosomal peptide synthase] (MNXM12589) + L-cysteinyl-5'-AMP (MNXM7232) = AMP (MNXM728294) + CPD-12092 (MNXM96186)
Mass and charge balanced.

The same reaction in each source database:
- ModelSEED rxn21416 (RXN-11125.c): cysteine-AMP + PchE = AMP + H+ + CPD-12092
